3 reactions in ModelSEED biochemistry, ordered through shared intermediates.

1. Formaldehyde + BSH => S-(hydroxymethyl)bacillithiol
  unnamed reaction, rxn42075; dG'0 -3.1 +/- 0.6 kcal/mol (eQuilibrator)
2. NAD + S-(hydroxymethyl)bacillithiol <=> NADH + 2 H+ + S-formylbacillithiol
  unnamed reaction, rxn44708; EC 1.1.1.306
3. H2O + S-formylbacillithiol => Formate + BSH
  unnamed reaction, rxn46864

The MetaCyc pathway above is formaldehyde oxidation V (bacillithiol-dependent).
Classes: Formaldehyde Oxidation; C1 Compound Utilization and Assimilation; Degradation/Utilization/Assimilation